Organism: Buchnera aphidicola subsp. Schizaphis graminum (strain Sg)

Sub-pathway: FMN from riboflavin (ATP route)
Step 1 of 1: Bifunctional riboflavin kinase/FMN adenylyltransferase, gene ribF (BUsg_143), UniProt Q8K9Z1, EC 2.7.1.26, 2.7.7.2
  riboflavin + ATP = FMN + ADP + H(+) [RHEA:14357]
  FMN + ATP + H(+) = FAD + diphosphate [RHEA:17237]
  Evidence for the pathway: by similarity

Pathway: FMN biosynthesis (cofactor biosynthesis) in Buchnera aphidicola subsp. Schizaphis graminum (strain Sg).
